Ribonucleotide reduction

Functional roles, each with the reactions it catalyses.

Ribonucleotide reductase of class Ia (aerobic), alpha subunit (EC 1.17.4.1)
  ADP + trdrd <=> H2O + dADP + trdox (rxn05231)
  GDP + trdrd <=> H2O + dGDP + trdox (rxn05233)
  H2O + dUDP + trdox <=> UDP + trdrd (rxn06075)
  H2O + dCDP + trdox <=> CDP + trdrd (rxn06076)
Ribonucleotide reductase of class Ia (aerobic), beta subunit (EC 1.17.4.1)
  ADP + trdrd <=> H2O + dADP + trdox (rxn05231)
  GDP + trdrd <=> H2O + dGDP + trdox (rxn05233)
  H2O + dUDP + trdox <=> UDP + trdrd (rxn06075)
  H2O + dCDP + trdox <=> CDP + trdrd (rxn06076)
Ribonucleotide reductase of class Ib (aerobic), alpha subunit (EC 1.17.4.1)
  ADP + trdrd <=> H2O + dADP + trdox (rxn05231)
  GDP + trdrd <=> H2O + dGDP + trdox (rxn05233)
  H2O + dUDP + trdox <=> UDP + trdrd (rxn06075)
  H2O + dCDP + trdox <=> CDP + trdrd (rxn06076)
Ribonucleotide reductase of class Ib (aerobic), beta subunit (EC 1.17.4.1)
  ADP + trdrd <=> H2O + dADP + trdox (rxn05231)
  GDP + trdrd <=> H2O + dGDP + trdox (rxn05233)
  H2O + dUDP + trdox <=> UDP + trdrd (rxn06075)
  H2O + dCDP + trdox <=> CDP + trdrd (rxn06076)
Ribonucleotide reduction protein NrdI
  ADP + trdrd <=> H2O + dADP + trdox (rxn05231)
  GDP + trdrd <=> H2O + dGDP + trdox (rxn05233)
  H2O + dUDP + trdox <=> UDP + trdrd (rxn06075)
  H2O + dCDP + trdox <=> CDP + trdrd (rxn06076)
Ribonucleotide reductase of class III (anaerobic), large subunit (EC 1.17.4.2)
  ATP + trdrd <=> H2O + dATP + trdox (rxn05232)
  GTP + trdrd <=> H2O + dGTP + trdox (rxn05234)
  CTP + trdrd <=> H2O + dCTP + trdox (rxn05235)
  UTP + trdrd <=> H2O + dUTP + trdox (rxn05236)

Class: Nucleosides and Nucleotides